MNXR192758: reaction in the MetaNetX namespace

Reaction: serotonin (MNXM357) + [Oxidized NADPH---hemoprotein reductase] (MNXM729103) + H2O (WATER) = [Reduced NADPH---hemoprotein reductase] (MNXM728239) + O2 (MNXM735438) + tryptamine (MNXM806)
Not balanced or not checked.
Compounds:
- serotonin (MNXM357; chebi:350546), C10H13N2O, charge 1, SMILES [NH3+]CCC1=CNC2=C1C=C(O)C=C2
- [Oxidized NADPH---hemoprotein reductase] (MNXM729103; keggC:C03161)
- H2O (WATER; mnx:WATER), H2O, charge 0, SMILES [H]O[H]
- [Reduced NADPH---hemoprotein reductase] (MNXM728239; keggC:C03024)
- O2 (MNXM735438; chebi:15379), O2, charge 0, SMILES O=O
- tryptamine (MNXM806; chebi:57887), C10H13N2, charge 1, SMILES [NH3+]CCC1=CNC2=CC=CC=C12
EC numbers: 1.14.-.-

The same reaction in each source database:
- KEGG R12659: Tryptamine + [Reduced NADPH---hemoprotein reductase] + Oxygen <=> Serotonin + [Oxidized NADPH---hemoprotein reductase] + H2O
